Phosphatidylethanolamine biosynthesis in Actinobacillus pleuropneumoniae serotype 5b (strain L20)

Class: Phospholipid metabolism

Sub-pathway: phosphatidylethanolamine from CDP-diacylglycerol
Step 2 of 2: Phosphatidylserine decarboxylase proenzyme, gene psd (APL_1407), UniProt A3N255, EC 4.1.1.65
  a 1,2-diacyl-sn-glycero-3-phospho-L-serine + H(+) = a 1,2-diacyl-sn-glycero-3-phosphoethanolamine + CO2 [RHEA:20828]
  Cofactors: pyruvate
  Location: Cell membrane; Peripheral membrane protein
  Evidence for the pathway: by sequence model
